Increase, developmental abnormalities leads to Increase, Mortality
Key event relationship 2743, AOP-Wiki
Upstream event: Increase, developmental abnormalities
Downstream event: Increase, Mortality

Part of:
- Alcohol dehydrogenase leading to reproductive dysfunction (AOP 465)
- Knickkopf leading to mortality (AOP 467)